Pathway figure: Proposed pathway of the interaction between nitric oxide (NO) and hydrogen sulphide (H2S) in endothelial cells during angiogenesis
Paper: Hydrogen sulphide and angiogenesis: mechanisms and applications. Csaba Szabó, et al. Br J Pharmacol. 2011 Oct;164(3):853-865. PMC3195910, F9
Text mining of the figure suggests these Homo sapiens genes: VEGFA, VEGFC, CA1, BRAF, MAPK3, VEGFD, VEGFB, RAF1, NOS3, SGCB, ARAF, MAPK1, PGF, PRKG1, MAK

Caption: A proposed pathway of the interaction between nitric oxide (NO) and hydrogen sulphide (H2S) in endothelial cells during angiogenesis. Vascular endothelial growth factor (VEGF) receptor activation increases NO production, leading to soluble guanylyl cyclase activation and increased cGMP synthesis. At the same time VEGF receptor activation triggers the generation of increased amounts of H2S; H2S inhibits cGMP-degrading phosphodiesterases leading to a further elevation of cGMP that in turn activates cGMP-dependent protein kinase and promotes angiogenesis. Because H2S increases the levels of intracellular calcium, VEGF-stimulated H2S production might enhance NO production. The relationship between these pathways and the canonical pathway of VEGF receptor activation-induced stimulation of the intracellular signalling axis of Raf, MAK and extracellular signal regulated kinase (ERK)1/2 remains to be delineated in future studies. PDE, phosphodiesterase; sGC, soluble guanylyl cyclase.
